Organism: Zymomonas mobilis subsp. mobilis (strain ATCC 31821 / ZM4 / CP4)

Member: Phosphomethylpyrimidine synthase, gene thiC (ZMO0172), UniProt Q5NR58, EC 4.1.99.17
  5-amino-1-(5-phospho-beta-D-ribosyl)imidazole + S-adenosyl-L-methionine = 4-amino-2-methyl-5-(phosphooxymethyl)pyrimidine + CO + 5'-deoxyadenosine + formate + L-methionine + 3 H(+) [RHEA:24840]
  Cofactors: [4Fe-4S] cluster
  Function: Catalyzes the synthesis of the hydroxymethylpyrimidine phosphate (HMP-P) moiety of thiamine from aminoimidazole ribotide (AIR) in a radical S-adenosyl-L-methionine (SAM)-dependent reaction.
  Evidence for the pathway: by sequence model
Member: Thiazole synthase, gene thiG (ZMO0738), UniProt Q5NPJ8, EC 2.8.1.10
  [ThiS sulfur-carrier protein]-C-terminal-Gly-aminoethanethioate + 2-iminoacetate + 1-deoxy-D-xylulose 5-phosphate = [ThiS sulfur-carrier protein]-C-terminal Gly-Gly + 2-[(2R,5Z)-2-carboxy-4-methylthiazol-5(2H)-ylidene]ethyl phosphate + 2 H2O + H(+) [RHEA:26297]
  Location: Cytoplasm
  Evidence for the pathway: by sequence model

Pathway: thiamine diphosphate biosynthesis (cofactor biosynthesis) in Zymomonas mobilis subsp. mobilis (strain ATCC 31821 / ZM4 / CP4).
